Reaction: beta-D-Fructose 6-phosphate + ATP <-> ADP + beta-D-Fructose 2,6-bisphosphate (SABIO-RK)

Homo sapiens: 6-phosphofructo-2-kinase (EC 2.7.1.105), PFKFB2 (O60825). Source: Phosphofructokinase 2 and glycolysis in HT29 human colon adenocarcinoma cell line. Regulation by insulin and phorbol esters (PMID 2163613).
  ATP + beta-D-Fructose 6-phosphate => ADP + beta-D-Fructose 2,6-bisphosphate; tissue HT-29 cell; rate law Michaelis-Menten; pH 7.1, 30 °C; concentration(ATP) 0.005 M, Km(beta-D-Fructose 6-phosphate) 2.5e-05 ± 7e-06 M, concentration(beta-D-Fructose 6-phosphate) 0 to 0.0005 M, Vmax 6.82e-10 ± 4.217e-11 mol s^-1 g^-1
  beta-D-Fructose 6-phosphate + ATP => beta-D-Fructose 2,6-bisphosphate + ADP; tissue HT-29 cell; rate law Michaelis-Menten; pH 7.1, 30 °C; concentration(beta-D-Fructose 6-phosphate) 0.005 M, Vmax 6.82e-10 ± 4.217e-11 mol s^-1 g^-1, Km(ATP) 0.00095 ± 0.00021 M, concentration(ATP) 0 to 0.005 M
  beta-D-Fructose 6-phosphate + ATP => ADP + beta-D-Fructose 2,6-bisphosphate; tissue HT-29 cell; inhibited by Citrate; rate law Inhibition; pH 7.1, 30 °C; Ki(Citrate) 0.00021 ± 8e-05 M, concentration(ATP) 0.001 M, concentration(Citrate) 0 to 0.005 M, Vmax 4.025e-10 ± 8.083e-11 mol s^-1 g^-1, concentration(beta-D-Fructose 6-phosphate) 0.0001 M
  ATP + beta-D-Fructose 6-phosphate => beta-D-Fructose 2,6-bisphosphate + ADP; tissue HT-29 cell; inhibited by Phosphoenolpyruvate; rate law Inhibition; pH 7.1, 30 °C; Ki(Phosphoenolpyruvate) 0.0018 ± 0.0003 M, Vmax 4.025e-10 ± 8.083e-11 mol s^-1 g^-1, concentration(beta-D-Fructose 6-phosphate) 0.0001 M, concentration(ATP) 0.001 M, concentration(Phosphoenolpyruvate) 0 to 0.005 M
  ATP + beta-D-Fructose 6-phosphate => beta-D-Fructose 2,6-bisphosphate + ADP; tissue HT-29 cell; rate law Michaelis-Menten; pH 7.1, 30 °C; Km(beta-D-Fructose 6-phosphate) 3.4e-05 ± 1e-05 M, Vmax 1.134e-09 ± 1.102e-10 mol s^-1 g^-1, concentration(ATP) 0.005 M, concentration(beta-D-Fructose 6-phosphate) 0 to 0.005 M
  ATP + beta-D-Fructose 6-phosphate => beta-D-Fructose 2,6-bisphosphate + ADP; tissue HT-29 cell; rate law Michaelis-Menten; pH 7.1, 30 °C; concentration(beta-D-Fructose 6-phosphate) 0 to 0.005 M, Km(beta-D-Fructose 6-phosphate) 1.8e-05 ± 9e-06 M, concentration(ATP) 0.005 M, Vmax 1.099e-09 ± 1.108e-10 mol s^-1 g^-1
  ATP + beta-D-Fructose 6-phosphate => ADP + beta-D-Fructose 2,6-bisphosphate; tissue HT-29 cell; rate law Michaelis-Menten; pH 7.1, 30 °C; Vmax 1.887e-09 ± 2.983e-10 mol s^-1 g^-1, Km(beta-D-Fructose 6-phosphate) 2.1e-05 ± 7e-06 M, concentration(beta-D-Fructose 6-phosphate) 0 to 0.005 M, concentration(ATP) 0.005 M
  beta-D-Fructose 6-phosphate + ATP => ADP + beta-D-Fructose 2,6-bisphosphate; tissue HT-29 cell; rate law Michaelis-Menten; pH 7.1, 30 °C; Km(beta-D-Fructose 6-phosphate) 2.5e-05 ± 7e-06 M, concentration(beta-D-Fructose 6-phosphate) 0 to 0.005 M, concentration(ATP) 0.005 M, Vmax 4.633e-10 ± 3.383e-11 mol s^-1 g^-1
  beta-D-Fructose 6-phosphate + ATP => beta-D-Fructose 2,6-bisphosphate + ADP; tissue HT-29 cell; rate law Michaelis-Menten; pH 7.1, 30 °C; concentration(ATP) 0.005 M, concentration(beta-D-Fructose 6-phosphate) 0 to 0.005 M, Km(beta-D-Fructose 6-phosphate) 3.4e-05 ± 1e-05 M, Vmax 8.993e-10 ± 8.583e-11 mol s^-1 g^-1
  ATP + beta-D-Fructose 6-phosphate => ADP + beta-D-Fructose 2,6-bisphosphate; tissue HT-29 cell; rate law Michaelis-Menten; pH 7.1, 30 °C; Vmax 8.657e-10 ± 1.023e-10 mol s^-1 g^-1, concentration(ATP) 0.005 M, concentration(beta-D-Fructose 6-phosphate) 0 to 0.005 M, Km(beta-D-Fructose 6-phosphate) 1.8e-05 ± 9e-06 M
  ATP + beta-D-Fructose 6-phosphate => beta-D-Fructose 2,6-bisphosphate + ADP; tissue HT-29 cell; rate law Michaelis-Menten; pH 7.1, 30 °C; concentration(ATP) 0.005 M, Km(beta-D-Fructose 6-phosphate) 2.1e-05 ± 7e-06 M, concentration(beta-D-Fructose 6-phosphate) 0 to 0.005 M, Vmax 1.47e-09 ± 1.203e-10 mol s^-1 g^-1
  ATP + beta-D-Fructose 6-phosphate => ADP + beta-D-Fructose 2,6-bisphosphate; tissue HT-29 cell; activated by Insulin
  ATP + beta-D-Fructose 6-phosphate => ADP + beta-D-Fructose 2,6-bisphosphate; tissue HT-29 cell; activated by 12-O-Tetradecanoylphorbol 13-acetate
  beta-D-Fructose 6-phosphate + ATP => ADP + beta-D-Fructose 2,6-bisphosphate; tissue HT-29 cell; activated by Insulin
  beta-D-Fructose 6-phosphate + ATP => ADP + beta-D-Fructose 2,6-bisphosphate; tissue HT-29 cell; activated by 12-O-Tetradecanoylphorbol 13-acetate
Rattus norvegicus: 6-phosphofructo-2-kinase (EC 2.7.1.105).
  ATP + beta-D-Fructose 6-phosphate => beta-D-Fructose 2,6-bisphosphate + ADP; rate law pH dependency of Vmax; recombinant; pH 6.5, 30 °C; pKa 9.5, pKa 6.2, concentration(ATP) 0.002 M, concentration(beta-D-Fructose 6-phosphate) 0.002 M, pH 6.5 to 9.5, kcat 0.071 ± 0.01 s^-1
Rattus norvegicus: 6-phosphofructo-2-kinase (EC 2.7.1.105), Pfkfb1 (P07953). Source: Kinetic studies of Fructose 6-Phosphate,2-kinase and Fructose 2,6-Bisphosphatase (PMID 6327699).
  beta-D-Fructose 6-phosphate + ATP => beta-D-Fructose 2,6-bisphosphate + ADP; tissue liver; rate law Sequential ordered; pH 7.5, 30 °C; Km(beta-D-Fructose 6-phosphate) 1.6e-05 M, Km(ATP) 0.00015 M, concentration(ATP) 0.000125 to 0.001 M, concentration(beta-D-Fructose 6-phosphate) 5e-06 to 0.0001 M, Vmax 2.833e-09 M s^-1, concentration(unknown compound) 0.00375 mg/ml
  beta-D-Fructose 2,6-bisphosphate + ADP => beta-D-Fructose 6-phosphate + ATP; tissue liver; rate law Sequential ordered; pH 7.5, 30 °C; Vmax 9.333e-09 M s^-1, concentration(unknown compound) 0.0166 mg/ml, concentration(ADP) 2.5e-05 to 0.0001 M, Km(ADP) 6.2e-05 M, concentration(beta-D-Fructose 2,6-bisphosphate) 5e-06 to 4e-05 M, Km(beta-D-Fructose 2,6-bisphosphate) 8e-06 M
  ATP + beta-D-Fructose 6-phosphate => beta-D-Fructose 2,6-bisphosphate + ADP; tissue liver; rate law Noncompetitive inhibition; pH 7.5, 30 °C; concentration(ATP) 0.002 to 0.01 M, concentration(unknown compound) 0.0083 mg/ml, concentration(ADP) 0 to 0.002 M, concentration(beta-D-Fructose 6-phosphate) 1.25e-05 to 0.0001 M, Ki(ADP) 0.0012 M
  ATP + beta-D-Fructose 6-phosphate => ADP + beta-D-Fructose 2,6-bisphosphate; tissue liver; rate law Competitive inhibition; pH 7.5, 30 °C; concentration(ADP) 0 to 0.002 M, Ki(ADP) 0.00029 M, concentration(ATP) 0.0001 to 0.001 M, concentration(unknown compound) 0.0025 mg/ml, concentration(beta-D-Fructose 6-phosphate) 0.005 M
  beta-D-Fructose 6-phosphate + ATP => beta-D-Fructose 2,6-bisphosphate + ADP; tissue liver; rate law Noncompetitive inhibition; pH 7.5, 30 °C; Ki(beta-D-Fructose 2,6-bisphosphate) 3.8e-05 M, concentration(beta-D-Fructose 6-phosphate) 0.0001 M, Ki(beta-D-Fructose 2,6-bisphosphate) 5.5e-05 M, concentration(ATP) 0.000125 to 0.001 M, concentration(unknown compound) 0.008 mg/ml, concentration(beta-D-Fructose 6-phosphate) 0 to 0.0002 M
  ATP + beta-D-Fructose 6-phosphate => beta-D-Fructose 2,6-bisphosphate + ADP; tissue liver; rate law Noncompetitive inhibition; pH 7.5, 30 °C; concentration(beta-D-Fructose 2,6-bisphosphate) 0 to 8e-05 M, concentration(unknown compound) 0.0036 mg/ml, concentration(ATP) 0.0002 M, Ki(beta-D-Fructose 2,6-bisphosphate) 2.2e-05 M, Ki(beta-D-Fructose 2,6-bisphosphate) 4.7e-05 M, concentration(beta-D-Fructose 6-phosphate) 5e-06 to 6e-05 M
Rattus norvegicus: 6-phosphofructo-2-kinase (EC 2.7.1.105), Pfkfb4 (P25114). Source: Chemical mechanism of the fructose-6-phosphate,2-kinase reaction from the pH dependence of kinetic parameters of site-directed mutants of active site basic residues (PMID 9220964).
  ATP + beta-D-Fructose 6-phosphate => ADP + beta-D-Fructose 2,6-bisphosphate; tissue testis; rate law Sequential Bi Bi; recombinant; pH 7.5, 30 °C; Km(beta-D-Fructose 6-phosphate) 4e-05 M, kcat 0.092 s^-1, kcat/Km(beta-D-Fructose 6-phosphate) 2300 M^-1 s^-1, concentration(ATP) 0 to 0.003 M, Kd(ATP) 5.1e-05 M, concentration(beta-D-Fructose 6-phosphate) 0 to 0.001 M, kcat/Km(ATP) 920 M^-1 s^-1, Km(ATP) 0.0001 M
  ATP + beta-D-Fructose 6-phosphate => beta-D-Fructose 2,6-bisphosphate + ADP; tissue testis; Km(ATP) 0.0013 M, kcat/Km(beta-D-Fructose 6-phosphate) 0 to 0.05 M^-1 s^-1, kcat/Km(ATP) 0.77 M^-1 s^-1, Km(beta-D-Fructose 6-phosphate) 0.02 M, concentration(ATP) 0 to 0.02 M, kcat 0.001 s^-1
  ATP + beta-D-Fructose 6-phosphate => ADP + beta-D-Fructose 2,6-bisphosphate; tissue testis; kcat/Km(beta-D-Fructose 6-phosphate) 0 to 0.05 M^-1 s^-1, Km(ATP) 0.0049 M, Km(beta-D-Fructose 6-phosphate) 0.02 M, kcat/Km(ATP) 0.2 M^-1 s^-1, kcat 0.001 s^-1
  ATP + beta-D-Fructose 6-phosphate => beta-D-Fructose 2,6-bisphosphate + ADP; tissue testis; kcat/Km(ATP) 3.6 M^-1 s^-1, kcat 0.01 s^-1, concentration(ATP) 0 to 0.02 M, concentration(beta-D-Fructose 6-phosphate) 0 to 0.016 M, Km(beta-D-Fructose 6-phosphate) 0.008 M, Kd(ATP) 0.000102 M, Km(ATP) 0.0028 M, kcat/Km(beta-D-Fructose 6-phosphate) 1.3 M^-1 s^-1
  beta-D-Fructose 6-phosphate + ATP => ADP + beta-D-Fructose 2,6-bisphosphate; tissue testis; Km(ATP) 0.0027 M, Km(beta-D-Fructose 6-phosphate) 0.009 M, kcat/Km(beta-D-Fructose 6-phosphate) 5.6 M^-1 s^-1, kcat 0.05 s^-1, concentration(ATP) 0 to 0.02 M, concentration(beta-D-Fructose 6-phosphate) 0 to 0.016 M, Kd(ATP) 8.5e-05 M, kcat/Km(ATP) 19 M^-1 s^-1
  ATP + beta-D-Fructose 6-phosphate => beta-D-Fructose 2,6-bisphosphate + ADP; tissue testis; kcat/Km(ATP) 230 M^-1 s^-1, Km(beta-D-Fructose 6-phosphate) 0.00017 M, kcat/Km(beta-D-Fructose 6-phosphate) 71 M^-1 s^-1, Km(ATP) 5.3e-05 M, kcat 0.012 s^-1, Kd(ATP) 6.8e-05 M
  ATP + beta-D-Fructose 6-phosphate => ADP + beta-D-Fructose 2,6-bisphosphate; tissue testis; kcat/Km(beta-D-Fructose 6-phosphate) 9.2 M^-1 s^-1, kcat 0.0073 s^-1, kcat/Km(ATP) 12 M^-1 s^-1, Kd(ATP) 7e-05 M, Km(ATP) 0.00063 M, Km(beta-D-Fructose 6-phosphate) 0.0008 M
  beta-D-Fructose 6-phosphate + ATP => ADP + beta-D-Fructose 2,6-bisphosphate; tissue testis; kcat/Km(beta-D-Fructose 6-phosphate) 160 M^-1 s^-1, Km(ATP) 0.0039 M, Km(beta-D-Fructose 6-phosphate) 0.00064 M, kcat 0.1 s^-1, kcat/Km(ATP) 26 M^-1 s^-1
  beta-D-Fructose 6-phosphate + ATP => beta-D-Fructose 2,6-bisphosphate + ADP; tissue testis; Km(beta-D-Fructose 6-phosphate) 0.058 M, kcat 0.053 s^-1, Km(ATP) 0.00073 M, kcat/Km(ATP) 73 M^-1 s^-1, kcat/Km(beta-D-Fructose 6-phosphate) 0.92 M^-1 s^-1
  beta-D-Fructose 6-phosphate + ATP => beta-D-Fructose 2,6-bisphosphate + ADP; tissue testis; Km(beta-D-Fructose 6-phosphate) 0.01 M, kcat 0.11 s^-1, kcat/Km(ATP) 100 M^-1 s^-1, Km(ATP) 0.0011 M, kcat/Km(beta-D-Fructose 6-phosphate) 11 M^-1 s^-1
  ATP + beta-D-Fructose 6-phosphate => beta-D-Fructose 2,6-bisphosphate + ADP; tissue testis; Km(ATP) 0.00044 M, Kd(ATP) 4.2e-05 M, Km(beta-D-Fructose 6-phosphate) 0.024 M, kcat/Km(ATP) 0.9 M^-1 s^-1, kcat/Km(beta-D-Fructose 6-phosphate) 0.016 M^-1 s^-1, kcat 0.00039 s^-1
  ATP + beta-D-Fructose 6-phosphate => beta-D-Fructose 2,6-bisphosphate + ADP; tissue testis; Km(ATP) 6.3e-05 M, kcat/Km(ATP) 6.3 M^-1 s^-1, Kd(ATP) 6.4e-05 M, kcat 0.00039 s^-1, kcat/Km(beta-D-Fructose 6-phosphate) 0.015 M^-1 s^-1, Km(beta-D-Fructose 6-phosphate) 0.026 M
  beta-D-Fructose 6-phosphate + ATP => ADP + beta-D-Fructose 2,6-bisphosphate; tissue testis; kcat/Km(beta-D-Fructose 6-phosphate) 0 to 0.09 M^-1 s^-1, kcat 0.0018 s^-1, kcat/Km(ATP) 0.26 M^-1 s^-1, Kd(ATP) 0.000124 M, Km(ATP) 0.0068 M, Km(beta-D-Fructose 6-phosphate) 0.02 M
  beta-D-Fructose 6-phosphate + ATP => beta-D-Fructose 2,6-bisphosphate + ADP; tissue testis; Km(ATP) 0.00043 M, Kd(ATP) 0.000113 M, kcat/Km(beta-D-Fructose 6-phosphate) 0.4 M^-1 s^-1, Km(beta-D-Fructose 6-phosphate) 0.025 M, kcat 0.01 s^-1, kcat/Km(ATP) 23 M^-1 s^-1
  beta-D-Fructose 6-phosphate + ATP => ADP + beta-D-Fructose 2,6-bisphosphate; tissue testis; pKa 6.7 ± 0.05, kcat/Km(beta-D-Fructose 6-phosphate) 5900 ± 300 M^-1 s^-1, concentration(ATP) 0.002 M, pKa 7.5 ± 0.06, pKa 8.7 ± 0.08, pH 6.5 to 9.5
  ATP + beta-D-Fructose 6-phosphate => beta-D-Fructose 2,6-bisphosphate + ADP; tissue testis; pKa 7.7 ± 0.1, concentration(ATP) 0.02 M, pH 6.5 to 9.5, pKa 6.6 ± 0.1, kcat/Km(beta-D-Fructose 6-phosphate) 0.61 ± 0.05 M^-1 s^-1, pKa 9.5
  beta-D-Fructose 6-phosphate + ATP => ADP + beta-D-Fructose 2,6-bisphosphate; tissue testis; kcat/Km(beta-D-Fructose 6-phosphate) 83 ± 3 M^-1 s^-1, pKa 7.4 ± 0.05, concentration(ATP) 0.005 M, pKa 6.5 ± 0.04, pH 6.5 to 9.5, pKa 8.6 ± 0.04
  beta-D-Fructose 6-phosphate + ATP => beta-D-Fructose 2,6-bisphosphate + ADP; tissue testis; pH 6.5 to 9.5, kcat/Km(ATP) 1200 ± 100 M^-1 s^-1, concentration(beta-D-Fructose 6-phosphate) 0.002 M, pKa 8.9 ± 0.08
  beta-D-Fructose 6-phosphate + ATP => ADP + beta-D-Fructose 2,6-bisphosphate; tissue testis; concentration(ATP) 0.01 M, kcat/Km(beta-D-Fructose 6-phosphate) 0.23 ± 0.023 M^-1 s^-1, pH 6.5 to 9.5, pKa 6.9
Rattus norvegicus: 6-phosphofructo-2-kinase (EC 2.7.1.105), Pfkfb2 (Q9JJH5). Source: Islet fructose 6-phosphate, 2-kinase:fructose 2,6-bisphosphatase: isozymic form, expression, and characterization (PMID 8573123).
  ATP + beta-D-Fructose 6-phosphate => beta-D-Fructose 2,6-bisphosphate + ADP; tissue pancreatic islet; recombinant; pH 7.5, 30 °C; Vmax 7.967e-06 ± 2.333e-07 katal g^-1, concentration(beta-D-Fructose 6-phosphate) 0 to 0.002 M, concentration(ATP) 0.002 M, Km(beta-D-Fructose 6-phosphate) 1.7e-05 ± 7e-07 M
  beta-D-Fructose 6-phosphate + ATP => beta-D-Fructose 2,6-bisphosphate + ADP; tissue pancreatic islet; recombinant; pH 7.5, 30 °C; Km(ATP) 0.000328 ± 1.2e-05 M, Vmax 7.967e-06 ± 2.333e-07 katal g^-1, concentration(ATP) 0 to 0.002 M, concentration(beta-D-Fructose 6-phosphate) 0.0002 M
  ATP + beta-D-Fructose 6-phosphate => ADP + beta-D-Fructose 2,6-bisphosphate; tissue pancreatic islet; inhibited by Phosphoenolpyruvate; rate law Inhibition; recombinant; pH 7.5, 30 °C; Ki(Phosphoenolpyruvate) 8e-05 M
  ATP + beta-D-Fructose 6-phosphate => beta-D-Fructose 2,6-bisphosphate + ADP; tissue pancreatic islet; inhibited by Citrate; rate law Inhibition; recombinant; pH 7.5, 30 °C; Ki(Citrate) 5e-05 M